MNXR150491: reaction in the MetaNetX namespace

Reaction: 13-hydroxylupanine (MNXM1371287) = lupanine (MNXM733439)
Not balanced or not checked.

The same reaction in each source database:
- MetaCyc RXN-8693: lupanine => 13-hydroxylupanine
